Regulon: RFX2 regulon
Organism: Candida albicans SC5314
Source: YEASTRACT+
Targets: 12 genes: 5 with DNA binding evidence, 7 with expression evidence, 0 with both
Sign: positive means that the factor raises the gene's expression
Systematic name: C4_02030W_A
Product: Rfx2p

ChIP (direct evidence; PMID 25784162). Strain SC5314. Condition: Biofilm. Genes bound (5):
BRG1, FLO8, NDT80, RFX2, ROB1

RT-PCR - wt vs TF mutant (indirect evidence; PMID 19252121). Strain SC5314. Condition: Control. Genes negatively regulated (7):
ALS3, CEK1, DDR48, ECE1, HWP1, HYR1, RAD6
